Complex: Keratin-80- Keratin-82 dimer complex
Organism: Homo sapiens
Complex Portal accession: CPX-5664
Also called: K80/K82 complex
Assembly: Heterodimer

Part of the intermediate filaments of the cytoskeleton. Mostly found in hair.

Properties: Acidic (type I) and basic (type II) keratin proteins bind each other to form acidic-basic heterodimers that have a tri-domain structure: a head, a central rod, and a tail domain. Heterodimers associate to make keratin filaments (heteropolymers).

Gene Ontology: keratin filament (GO:0045095)

Components:
KRT80 (Keratin, type II cytoskeletal 80, UniProt Q6KB66), 1 copy
KRT82 (Keratin, type II cuticular Hb2, UniProt Q9NSB4), 1 copy

Evidence: biological system reconstruction evidence based on inference from background scientific knowledge used in manual assertion (ECO:0005547)
References: PMID 26181054